Thiohydroximic acid
KEGG compound C17261
Also called: Thiohydroximate

[Properties]
* Formula: CH2NOSR

[Reactions]
* S-Alkyl-thiohydroximate + H2O <=> Thiohydroximic acid + Pyruvate + Ammonia (R08686, EC 4.4.1.-)
* Thiohydroximic acid + UDP-glucose <=> desulfo-Glucosinolate + UDP (R08687, EC 2.4.1.195)

[Pathways]
* Glucosinolate biosynthesis (map00966)

[Cross-references]
* PubChem: 96023668
